EC 4.2.3.B35: syn-copalol synthase (BRENDA)
Reaction: syn-copalyl diphosphate + H2O = syn-copalol + diphosphate
Class: Lyases > Carbon-oxygen lyases > Acting on phosphates
Synonyms: Rv3378c

Hoshino, T.; Nakano, C.; Ootsuka, T.; Shinohara, Y.; Hara, T. Substrate specificity of Rv3378c, an enzyme from Mycobacterium tuberculosis, and the inhibitory activity of the bicyclic diterpenoids against macrophage phagocytosis (2011), Org. Biomol. Chem., 9, 2156-2165.
Organisms: Mycobacterium tuberculosis, Mycobacterium tuberculosis H37Rv
Protein: Rv3378c (P9WJ61) (putative) [Mycobacterium tuberculosis, Mycobacterium tuberculosis H37Rv]
Reaction and mechanism: syn-copalyl diphosphate + H2O = syn-copalol + diphosphate (products of Mycobacterium tuberculosis gene product Rv3378c are 16% syn-copalol, 59% (13S)-vitexifolin A plus 3% (13R)-vitexifolin A. Enzyme catalyzes the removal reaction of the diphosphate moiety, followed by addition of water to the generated cation) [Mycobacterium tuberculosis]
Substrates and products: syn-copalyl diphosphate + H2O -> syn-copalol + diphosphate (product: products of Mycobacterium tuberculosis gene product Rv3378c are 16% syn-copalol, 59% (13S)-vitexifolin A plus 3% (13R)-vitexifolin A) [Mycobacterium tuberculosis]
Metals and ions: Mg2+ (essentially required) [Mycobacterium tuberculosis]
pH optimum: 7 [Mycobacterium tuberculosis]
pH range: 5.5-9 [Mycobacterium tuberculosis]
Temperature optimum: 45 °C [Mycobacterium tuberculosis]
Cloning: expression in Escherichia coli [Mycobacterium tuberculosis]
Names used: Rv3378c [Mycobacterium tuberculosis]

Hirte, M.; Meese, N.; Mertz, M.; Fuchs, M.; Brueck, T.B. Insights into the bifunctional aphidicolan-16-beta-ol synthase through rapid biomolecular modeling approaches (2018), Front. Chem., 6, 101 .
Organisms: Neocamarosporium betae
Protein: i.e. Phoma betae
Substrates and products: syn-copalyl diphosphate + H2O -> syn-copalol + diphosphate (reaction of aphidicolan-16beta-ol synthase (EC 4.2.3.42) enzyme mutants Y658L and D661A, no activity with wild-type aphidicolan-16beta-ol synthase)
Metals and ions: Mg2+ (required)
Function: evolution (enzyme ACS belongs to the diterpene synthase family); malfunction (aphidicolan-16beta-ol synthase (EC 4.2.3.42) enzyme mutants Y658L and D661A show a premature termination of the cyclization reaction cascade en-route from syn-copalyl diphosphate to aphidicolan-16-beta-ol, the mutants generates the diterpene macrocycle syn-copalol and a minor, non-hydroxylated labdane related diterpene. The structural changes D661A and Y658L still allow syn-copalyl diphosphate binding in the active site with subsequent hydrolyses of the diphosphate group. The syn-copalyl carbocation is then quenched either by water (release of syn-copalol) or an amino acid side chain (release of non-hydroxylated diterpene). No other substitution is found that stops cyclization at the proposed transitional states nor changes in the byproduct formation of the active mutants. The ACS cyclization occurs in a spatially restricted area and the diphosphate group remains in the active site); modeling of the protein-ligand complex structure of fungal, bifunctional aphidicolan-16-beta-ol synthase, molecular dynamic studies, only the ACS alpha-domain sequence is used for homology prediction. The catalytically relevant ACS amino acid network includes residues I626, T657, Y658, A786, F789, and Y923. The initial conversion from the universal diterpene precursor GGDP to syn-CDP occurs in class II active site, located between the ACS beta- and gamma-domain. The subsequent syn-CDP cyclization to aphidicolan-16beta-ol is then conducted in the class I active site that is positioned in the middle of an alpha-helical bundle forming the ACS alpha-domain
Variants: D661A (site-directed mutagenesis, the mutation results in a premature termination of the cyclization reaction cascade en-route from syn-copalyl diphosphate to aphidicolan-16-beta-ol, the mutant generates the diterpene macrocycle syn-copalol and a minor, non-hydroxylated labdane related diterpene); Y658L (site-directed mutagenesis, the mutation results in a premature termination of the cyclization reaction cascade en-route from syn-copalyl diphosphate to aphidicolan-16-beta-ol, the mutant generates the diterpene macrocycle syn-copalol and a minor, non-hydroxylated labdane related diterpene)